ARPC1A: pathway-derived functional interactions
Reactome functional interaction network. Organism: Homo sapiens.

ARPC1A is acted on by [activation, same complex, same reaction, shared input] WASL.
ARPC1A is acted on by [activation] WASF1.
ARPC1A is acted on by [catalysis, same complex, shared input] MYO10.
ARPC1A is acted on by [catalysis, same complex] HTT.
ARPC1A is acted on by [catalysis] SH3GL3.
ARPC1A is acted on by [expression control] SRF.
ARPC1A is functionally linked, without direction, to [same complex, same reaction, shared input] WASF2.
ARPC1A is functionally linked, without direction, to [same complex, same reaction] HEL-S-275.
ARPC1A is functionally linked, without direction, to [same complex, shared input] AAK1, ABI1, ACTB, ACTG1, ADRB2, AGFG1, AMPH, AP2A1, AP2A2, AP2B1, AP2M1, AP2S1, APOB, AREG, ARRB1, ARRB2, AVP, AVPR2, BAIAP2, BIN1, BRK1, BTC, CBL, CD3D, CD3G, CD4, CDC42, CFTR, CHRM2, CLTA, CLTB, CLTC, CLTCL1, CTTN, CYFIP1, CYFIP2, DAB2, DNAJC6, DNM2, DVL2, EGF, EGFR, EPGN, EPN1, EPN2, EPS15, EPS15L1, EREG, FNBP1, FNBP1L, FZD4, GAK, GAPVD1, GRB2, HBEGF, HGS, HIP1, HIP1R, HSPA8, IGF2R, IL7R, ITSN1, KIAA0319, LDLR, LDLRAP1, LRP2, M6PR, MYH2, MYO1C, NCK1, NCKAP1, NCKAP1L, NCKIPSD, NECAP1, OCRL, PACSIN2, PICALM, RAB5A, RAC1, REPS1, REPS2, RPS27A, SCARB2, SGIP1, SH3GL2, SH3KBP1, SLC18A3, SLC2A8, SNX9, STAM, STAM2, STON2, SYNJ1, SYNJ2, SYT1, SYT2, SYT9, TF, TFRC, TGFA, TGOLN2, TRIP10, UBA52, UBB, UBC, VAMP2, VAMP3, VAMP4, VAMP7, VAMP8, VCL, WAS, WIPF1, WIPF2, WIPF3, WNT5A.
ARPC1A is functionally linked, without direction, to [same complex] ACTA1, ACTA2, ACTBL2, ACTC1, ACTG2, ACTR2, ACTR3, ARPC1B, ARPC2, ARPC3, ARPC4, ARPC5.
ARPC1A is functionally linked, without direction, to [shared input] CD247, FCGR1A, FCGR2A, FCGR3A, IGHG1, IGHG2, IGHG3, IGHG4, IGHV, IGHV1-2, IGHV1-46, IGHV1-69, IGHV2-5, IGHV2-70, IGHV3-11, IGHV3-13, IGHV3-23, IGHV3-30, IGHV3-33, IGHV3-48, IGHV3-53, IGHV3-7, IGHV3-9, IGHV4-34, IGHV4-39, IGHV4-59, IGHV7-81, IGKC, IGKV1-12, IGKV1-16, IGKV1-17, IGKV1-33, IGKV1-39, IGKV1-5, IGKV1D-12, IGKV1D-16, IGKV2-29, IGKV2-30, IGKV2D-28, IGKV2D-30, IGKV2D-40, IGKV3-11, IGKV3-15, IGKV3-20, IGKV3D-20, IGKV4-1, IGKV5-2, IGLC1, IGLC2, IGLC3, IGLC6, IGLC7, IGLV, IGLV1-40, IGLV1-44, IGLV1-47, IGLV1-51, IGLV2-11, IGLV2-14, IGLV2-23, IGLV2-8, IGLV3-1, IGLV3-19, IGLV3-21, IGLV3-25, IGLV3-27, IGLV6-57, IGLV7-43, V1-11, V1-13, V1-16, V1-20, V1-3, V1-5, V1-7, V1-9, V2-11, V2-15, V2-17, V2-19, V2-8, V3-2, V3-3, V3-4, V4-1, V4-2, V4-6, V5-1, V5-4, V5-6.